Curated chemical-gene interactions, Comparative Toxicogenomics Database
Organism: Rattus norvegicus

The compound results in increased expression of mRNA:
- Mag, Mpz, Pmp22 (PMID 16787508)
- Egr2 (PMID 17478888)
- Penk (PMID 19458216)

The compound results in decreased expression of protein:
- Gsk3b, Mapt (PMID 17443805)
- Gabrd (PMID 16914187)

The compound affects the expression of mRNA:
- Crh (PMID 7816204)

The compound results in increased expression of protein:
- Egr2 (PMID 17478888)

The compound deficiency results in increased expression of mRNA:
- Gabra4 (PMID 9651210)

The compound deficiency results in increased expression of protein:
- Gabra4 (PMID 9651210)

The compound results in increased phosphorylation of protein:
- Mapt (PMID 17443805)

Interactions in context:
- the compound inhibits the reaction [Methoxamine results in increased secretion of CRH protein] (PMID 7816204)
- GABRE protein results in decreased susceptibility to the compound (PMID 9039914)
- the compound results in increased localization of and results in increased activity of SLC1A1 protein (PMID 21688266)

Effects on cell and tissue processes:
- [Sodium Fluoride affects metabolic process] which results in increased abundance of the compound analog, in Serum (PMID 34089294)

Compound: Pregnanolone (MeSH D011280)
